isorhamnetin 3-O-(6"-O-p-coumaroyl)-glucoside (cpd34883) in ModelSEED biochemistry

formula C31H27O14, charge -1, mass 624.554; SMILES COc1cc(-c2oc3cc([O-])cc(O)c3c(=O)c2O[C@@H]2O[C@H](COC(=O)/C=C/c3ccc(O)cc3)[C@@H](O)[C@H](O)[C@H]2O)ccc1O; InChIKey TVMGLJJYKIHJNJ-SETHOQODSA-M

Synonyms: isorhamnetin 3-O-(6"-O-4-coumaroyl)-glucoside

MetaCyc CPD-14980

Formed in:
- 4-Coumaroyl-CoA + isorhamnetin 3-O-glucoside <=> CoA + isorhamnetin 3-O-(6"-O-p-coumaroyl)-glucoside (rxn43469)
Consumed in:
- 4-Coumaroyl-CoA + isorhamnetin 3-O-(6"-O-p-coumaroyl)-glucoside <=> CoA + isorhamnetin 3-O-(3",6"-O-di-p-coumaroyl)-glucoside (rxn46542)